ITPR3, inositol 1,4,5-trisphosphate receptor, type 3 (Homo sapiens)

Lipid-related gene in the LIPID MAPS Proteome Database (LMP001517). Gene ID 3710. UniProt Q59ES2.

Synonyms: IP3R; IP3R3
Map Location: 6p21
Summary: This gene encodes a receptor for inositol 1,4,5-trisphosphate, a second messenger that mediates the release of intracellular calcium. The receptor contains a calcium channel at the C-terminus and the ligand-binding site at the N-terminus. Knockout studies in mice suggest that type 2 and type 3 inositol 1,4,5-trisphosphate receptors play a key role in exocrine secretion underlying energy metabolism and growth. [provided by RefSeq, Aug 2010]
KEGG pathways: cGMP-PKG signaling pathway; Inflammatory mediator regulation of TRP channels; Oxytocin signaling pathway; Platelet activation
GO function: inositol 1,4,5-trisphosphate-sensitive calcium-release channel activity (IEA); intracellular ligand-gated calcium channel activity (IEA); phosphatidylinositol binding (IEA)
GO process: calcium ion transport into cytosol (IEA); long-term synaptic potentiation (IEA); memory (IEA); sensory perception of bitter taste (IEA); sensory perception of sweet taste (IEA); sensory perception of umami taste (IEA)
GO component: endoplasmic reticulum membrane (IEA); nucleolus (IEA); nucleoplasm (IEA)
Domains: Inositol 1,4,5-trisphosphate-binding protein receptor; Inositol 1,4,5-trisphosphate/ryanodine receptor; MIR_motif; RIH (RyR and IP3R Homology) domain; Ryanodine receptor-related